Lysine degradation in Corynebacterium striatum
Subsystem of iCstr1116FB23 (BioModels MODEL2304270004), a genome-scale metabolic model of Corynebacterium striatum. It holds 8 reactions and 10 genes.

1. Acetyl-CoA C-acetyltransferase (ACACT1r), EC 2.3.1.9
   2 Acetyl-CoA <-> Acetoacetyl-CoA + CoA  (default)
   Genes: I6I73_08325 or I6I73_03375 or I6I73_04590
   Rhea 21036, 21037; KEGG R00238; MetaNetX MNXR95194

2. 3-hydroxyacyl-CoA dehydrogenase (acetoacetyl-CoA) (HACD1), EC 1.1.1.35
   Acetoacetyl-CoA + H+ + NADH <-> (S)-3-Hydroxybutanoyl-CoA + NAD+  (default)
   Genes: I6I73_08315 or I6I73_03340
   Rhea 30799, 30800; KEGG R01975; MetaNetX MNXR100541

3. 3-hydroxyacyl-CoA dehydratase (3-hydroxybutanoyl-CoA) (ECOAH1), EC 4.2.1.150, 4.2.1.17, 4.2.1.55
   (S)-3-Hydroxybutanoyl-CoA <-> Crotonoyl-CoA + H2O  (default)
   Genes: I6I73_08330 or I6I73_03365
   Rhea 26558, 26559; KEGG R03026; MetaNetX MNXR97883

4. 3-hydroxyacyl-CoA dehydrogenase (acetoacetyl-CoA) (HACD1i), EC 1.1.1.35
   (S)-3-Hydroxybutanoyl-CoA + NAD+ -> Acetoacetyl-CoA + H+ + NADH  (default)
   Genes: I6I73_08315 or I6I73_03340
   Rhea 30799, 30800; KEGG R01975; MetaNetX MNXR100541

5. 5-aminopentanoate:2-oxoglutarate aminotransferase (APTNAT), EC 2.6.1.48
   5-Aminopentanoate + 2-Oxoglutarate <-> L-Glutamate + 5-Oxopentanoate  (default)
   Rhea 10212, 10213; KEGG R02274; MetaNetX MNXR95904

6. Glutarate-semialdehyde:NAD+ oxidoreductase (OXPTNDH), EC 1.2.1.20
   H2O + NAD+ + 5-Oxopentanoate <-> Glutarate + 2 H+ + NADH  (default)
   Genes: I6I73_08075 or I6I73_04360
   Rhea 12064, 12065; KEGG R02401; MetaNetX MNXR102248

7. Glutaryl-CoA synthetase (GLCOAS), EC 6.2.1.6
   ATP + CoA + Glutarate -> ADP + Glutaryl-CoA mitochondria + Phosphate  (default)
   Rhea 14169, 14170; KEGG R02402; MetaNetX MNXR100212

8. Lysine decarboxylase (LYSDC), EC 4.1.1.18
   H+ + L-Lysine -> 1,5-Diaminopentane + CO2  (default)
   Genes: I6I73_02765
   Rhea 22352, 22353; KEGG R00462; MetaNetX MNXR101256

Genes: I6I73_08325, I6I73_03375, I6I73_04590, I6I73_08330, I6I73_03365, I6I73_08315, I6I73_03340, I6I73_02765, I6I73_08075, I6I73_04360